Exchange and demand reactions in Acinetobacter baumannii ATCC 17978
Subsystem of iACB23LX: Novel high-quality model of A. baumannii ATCC 17978 (BioModels MODEL2309120001), a genome-scale metabolic model of Acinetobacter baumannii ATCC 17978. It holds 257 reactions.

Boundary reactions, cytosol, leaves the system: 2-Octaprenyl-6-hydroxyphenol; S-Adenosyl-4-methylthio-2-oxobutanoate; Heme O C49H56FeN4O5; Molybdate.

Boundary reactions, extracellular space, leaves the system: (R)-Propane-1,2-diol; 1,5-Diaminopentane; 2,3-diaminopropionate; 2,5-diketo-D-gluconate; 2-Aminoethylphosphonate; 2-Dehydro-D-gluconate; N 2 methyl 3 5 dinitrophenyl 4 methyl 3 5 dinitroaniline; 2-Phosphoglycolate; 3,4-Dihydroxybenzoate; N N bis 3 5 dinitrotolyl amine; 3-hydroxycinnamic acid; 3-(3-hydroxy-phenyl)propionate; 3-Methylbutanoic acid; 3-Oxoadipate; 4-Aminobutanoate; 4-Amino-5-hydroxymethyl-2-methylpyrimidine; 4-Hydroxybenzaldehyde; 4-Hydroxybenzoate; 4-Hydroxyphenylacetate; Cis 4 Hydroxy D proline; Trans 4 Hydroxy L proline; 5-Dehydro-D-gluconate; 5'-deoxyribose; 5-Methylthio-5-deoxy-D-ribulose 1-phosphate; 6-Hydroxynicotinate; L-alanine-L-glutamate; L-Cysteate; 3 Hydroxy 4Z decenic acid; 3 hydroxydecanoic acid; 3 hydroxyhexanoic acid; 3 Hydroxyphenylbutanoic acid; 3 Hydroxypentanoic acid; Acetoacetate; Acetaldehyde; N-Acetyl-D-glucosamine; N-Acetyl-D-mannosamine; Cis-Aconitate; R Acetoin; Adenosine; 2-Oxoglutarate; Beta-Alanine; Ala L asp L; Ala L glu L; L-Alanine; Allantoin; N-Acetyl-D-glucosamine(anhydrous)N-Acetylmuramic acid; Arbutin 6-phosphate; Arbutin; L-Arginine; L-Ascorbate; L-Asparagine; Arsenite; Arsenate; L-Aspartate; Biotin; Butyrate (n-C4:0); Butanesulfonate; Butanesulfonate; Benzoate; Benzyl alcohol; L-Carnosine; Cellobiose; Cys Gly; Choline; Choline sulfate; Chsterol c; N,N'-diacetylchitobiose; Trans-Cinnamate; Citrate; Carboxymycobactin T (R=8 carbon, final carbon is carboxyl group); CO2; Carbon monoxide; Coniferol; L-Carnitine; Cytosine; Hydrogen cyanide; Cyanate; L-Cysteine; Decanoate (n-C10:0); Dimethyl sulfone; Deoxyribose; Enterochelin; Ethanolamine; Ethanesulfonate; Ethanol; Formaldehyde; Iron(III) chelated carboxymycobactin T (R=8 carbon, final carbon is carboxyl group); Fe2+; Fe(III)dicitrate; Iron III chelated mycobactin T; Ferrypyoverdine P putida KT2440 specific; Ferulate; Folate; Formate; D-Fructose; L-fuculose; Fumarate; Sn-Glycero-3-phosphocholine; D-Galactose; D-Galactarate; D-Galactonate; Galactitol; D-Galacturonate; D-Glucosamine; D-Glucose; D-Glucarate; D-Glucuronate; L-Glutamine; L-Glutamate; Gly asn L; Gly asp L C6H9N2O5; Glycine; Gly glu L; Gly pro L; Glycine betaine; Glycerol 2-phosphate; (R)-Glycerate; Glycerol; Glycolate; Guanine; Hydrogen; Hydrogen peroxide; H2O; Hydrogen sulfide; Bicarbonate; 3-[(3aS,4S,5R,7aS)-5-hydroxy-7a-methyl-1-oxo-octahydro-1H-indene-4-carboxylate; L-Histidine; L-Homoserine; Hexanoate (n-C6:0); Hypoxanthine; Isocitrate; L-Isoleucine; Indole 3 acetate; Indole; Myo-Inositol; Inosine; Isethionic acid; L-Lactate; L-Leucine; L-Lysine; M-Xylene; D-Malate; L-Malate; Maltose; Maltoheptaose; Maltohexaose; D-Mannose; Mycobactin T; Methanol; Met L ala L C8H16N2O3S.

Boundary reactions, extracellular space, leaves the system: D-Methionine; L-Methionine; L methionine R oxide; L Methionine S oxide; D-Mannitol; Molybdate; Methanesulfonate; Nicotinate; NMN; Nitrite; Nitrate; Nitric oxide; Octanoate (n-C8:0); Ornithine; Oxalate; P-methyltoluene; Phenylacetic acid; Phenylacetaldehyde; Phenethylamine; Phenol palmitic acid; L-Phenylalanine; 10 Phenyldecanoic acid; Protoheme C34H30FeN4O4; 9 Phenylnonanoic acid; Pimelate; Propionate (n-C3:0); Propanal; Phenol phthiocerol dimycocerosate (Mtb); Diphosphate; L-Proline; Proline-histidine-glutamine tripeptide; Pentanoate; Putrescine; Pyoverdine P putida specific; Pyruvate; D-Ribose; L-Rhamnose; Sulfur; Salicylate; Salmochelin-S2; Salmochelin-S2-Fe-III; Salmochelin-S4-Fe-III; Salmochelin-SX; D-Sorbitol; Selenate; D-Serine; Serine-glutamine-glycine tripeptide; Siroheme C42H36FeN4O16; Shikimate; Selenite; Sulfite; Spermidine; Staphyloferrin B; Succinate; Sucrose; Sulfoacetate; Taurine; Tricarballylate; Thiocyanate; Thiamin; Thymine; 2 4 6 Trinitrotoluene; Toluene; Alpha,alpha'-Trehalose 6-phosphate; Trehalose; L-Tryptophan; Thiosulfate; Tetradecanoate (n-C14:0); L-Tyrosine; Uracil; Uridine; L-Valine; Vanillin; Vanillate; Xanthine; Ampicillin; Cadmium; Chloramphenicol; Chromate; Doxorubicin; Fusidic acid; Sodium; Nickel; Novobiocin; Tetracycline; L-Serine; L-Threonine; D-Xylose.

Boundary reactions, extracellular space, both ways: Acetate; Calcium; Chloride; Co2+; Copper; Iron (Fe3+); H+; Potassium; Magnesium; Manganese; Ammonium; O2; Phosphate; Sulfate; Zinc.